Organism: Pseudomonas aeruginosa PAO1
Source: PAMDB

Proteins:
Glucose-6-phosphate isomerase (pgi, PA4732); fructokinase (mtlZ, PA2344); UTP--glucose-1-phosphate uridylyltransferase_ (galU, PA2023)

Metabolites:
UTP; diphosphate; ATP; ADP; beta-D-fructofuranose+6-phosphate; alpha-D-glucose+1-phosphate; alpha-D-glucose+6-phosphate; beta-D-fructofuranose; UDP-alpha-D-glucose; sucrose; UDP; H+

Pathway: sucrose degradation II (sucrose synthase) (PWY-3801)